OSH3 (SGD:S000001115)
GO-CAM causal activity model. Organism: Saccharomyces cerevisiae S288C.

Annotated activities:
- OSH3 has lipid binding [direct assay: PMID 20008566]
- OSH3 acts in pseudohyphal growth [mutant phenotype: PMID 17082746]
- OSH3 acts in invasive growth in response to glucose limitation [genetic interaction: PMID 12054531]
- OSH3 acts in maintenance of cell polarity [genetic interaction: PMID 17004323]
- OSH3 acts in sterol transport [mutant phenotype: PMID 16585271]
- OSH3 acts in karyogamy involved in conjugation with cellular fusion [genetic interaction: PMID 12054531]
- OSH3 acts in piecemeal microautophagy of the nucleus [genetic interaction: PMID 15367582]
- OSH3 acts in exocytosis [genetic interaction: PMID 17004323]
- OSH3 acts in ER to Golgi ceramide transport [mutant phenotype: PMID 24213531]
- OSH3 acts in endocytosis [genetic interaction: PMID 15173322]
- OSH3 has sterol transfer activity [direct assay: PMID 20008566]
Other statements:
- OSH3 (located in cortical endoplasmic reticulum) [direct assay: PMID 20008566]
- OSH3 (located in cytoplasm) [direct assay: PMID 11408574]
- OSH3 (located in cytosol) [high throughput direct assay: PMID 26928762]
- OSH3 (located in plasma membrane) [direct assay: PMID 25420878]